EC 4.2.99.18: DNA-(apurinic or apyrimidinic site) lyase (BRENDA) (part 15 of 21)
Reaction: the C-O-P bond 3' to the apurinic or apyrimidinic site in DNA is broken by a beta-elimination reaction, leaving a 3'-terminal unsaturated sugar and a product with a terminal 5'-phosphate

Source tissue (continued):
- hippocampus (a reduction in APE1 expression, followed by an increase in the apoptotic rate, occurs in the hippocampus after a hypoxic-ischemic injury, patients with Alzheimer show an increased expression of APE1 levels in senile plaques and plaque-like structures); Homo sapiens [Tell 2008]
- hippocampus (hippocampal neuron); Rattus norvegicus [Stetler 2010]
- IMR-90 cell; Homo sapiens [Roychoudhury 2017]
- keratinocyte; Homo sapiens [Lee 2009]
- kidney; Mus musculus [Sarker 1998]
- leaf; Hordeum vulgare [Sachulova 1978]
- liver; Rattus norvegicus, Mus musculus, Bos taurus [Thibodeau 1980a, Thibodeau 1980b, Verly 1981, Brictreux-Gregoire 1983, Kim 1993, Sarker 1998, Mitra 2007, Chattopadhyay 2006, Kim 2010, Barnes 2009]
- liver (1-month-old, from male methionine adenosyltransferase 1a knock-out and wild-type mice); Mus musculus [Tomasi 2009]
- lung; Mus musculus [Sarker 1998]
- lung adenocarcinoma cell; Homo sapiens [Roychoudhury 2017]
- lung cancer cell; Homo sapiens [Wu 2010]
- lung cancer cell line (various cell lines, Bcl2, a major antiapoptotic and/or oncogenic protein, is found to co-express with APE1 in H69 and H460 but not in other tested lung cancer cells); Homo sapiens [Zhao 2008]
- lung fibroblast; Homo sapiens [Roychoudhury 2017]
- lymphoblast; Homo sapiens [Brent 1983]
- macrophage; Homo sapiens [Bhakat 2009]
- macrophage (human peripheral macrophages); Homo sapiens [Futagami 2008]
- MCF-7 cell; Homo sapiens [Curtis 2009]
- MCF-7 cell (mammary adenocarcinoma cell line); Homo sapiens [Guay 2008]
- MEF cell (embryonic fibroblast cell); Mus musculus [Dyrkheeva 2008]
- melanoma cell line (wm3211, wm1205, c83-2c, c81-46A, A375, c81-61); Homo sapiens [Yang 2008]
- mesenchyme (APE-1 expression in gastric cancer tissues); Homo sapiens [Futagami 2008]
- MKN-28 cell (Helicobacter pylori (CagA+) water-extract protein (HPWEP)-stimulated); Homo sapiens [Futagami 2008]
- monocyte; Homo sapiens [Bhakat 2009]
- monocyte (prepared from peripheral blood mononuclear cells); Homo sapiens [Yuk 2008]
- MPC-11 cell; Mus musculus [Tomkinson 1988, Nes 1980a, Nes 1980b]
- muscle; Mus musculus [Sarker 1998]
- NCI-H157 cell; Homo sapiens [Wu 2010]
- NCI-H1975 cell; Homo sapiens [Wu 2010]
- NCI-H441 cell; Homo sapiens [Wu 2010]
- NCI-H520 cell; Homo sapiens [Wu 2010]
- neocortex; Rattus norvegicus [Ivanov 1988]
- neuron; Rattus norvegicus [Stetler 2010]
- osteosarcoma cell (APE1 protein is elevated in 72% of the tissues and among those with a known clinical outcome. There is a significant correlation between high APE1 expression levels and reduced survival times); Homo sapiens [Wang 2004]
- osteosarcoma cell osteosarcoma 9901 cell; Homo sapiens [Jiang 2015]
- ovarian cancer cell; Homo sapiens [Al-Attar 2010]
- pancreatic cancer cell; Homo sapiens [Kim 2009]
- pancreatico-biliary cancer cell; Homo sapiens [Al-Attar 2010]
- PC-3 cell (human prostate cancer cell line); Homo sapiens [Raffoul 2007]
- placenta; Homo sapiens [Shaper 1982, Grafstrom 1982b, Beloglazova 1997, Beloglazova 2004]
- prostate cancer cell; Mus musculus [Raffoul 2007]
- RAW-264.7 cell; Mus musculus [Jedinak 2011]
- RKO cell; Homo sapiens [Lam 2006]
- SF-767 cell; Homo sapiens [Bapat 2010]
- skin (nuclear expression of APE1 in epidermal layers is markedly up-regulated in psoriatic skin, APE1 is essential for the transcriptional activation and nuclear translocation of hypoxia-inducible factor-1alpha and NF-kappaB); Homo sapiens [Lee 2009]
- spinal cord (reduction in APE1 expression after ischemia); Homo sapiens [Tell 2008]
- spleen; Mus musculus [Sarker 1998]
- spore; Bacillus subtilis [Salas-Pacheco 2005, Ibarra 2008, Barraza-Salas 2010, Moeller 2011]
- spore (germinating); Bacillus subtilis [Sako 1981, Sako 1980]
- spore (only little activity in spores); Bacillus subtilis [Sako 1981]
- T-cell; Mus musculus [Sarker 1998]
- testis; Mus musculus [Sarker 1998]
- THP-1 cell; Homo sapiens [Bhakat 2009]
- THP-1 cell (human acute monocytic leukemia cell line); Homo sapiens [Yuk 2008]
- thymus; Bos taurus [Henner 1987, Helland 1986]
- trypomastigote (enzyme is present and active in the two replicative parasite forms, epimastigotes and amastigotes, as well as in the nonreplicative, infective trypomastigotes); Trypanosoma cruzi [Sepulveda 2014]
- U-87MG cell; Homo sapiens [Kotera 2015]
- U-937 cell; Homo sapiens [Yoshida 2003]
- U2-OS cell; Homo sapiens [Curtis 2009, Madlener 2013]
- vegetative; Desulfotomaculum nigrificans, Bacillus subtilis [Sako 1984, Sako 1980]

Post-translational modification:
- APE1 is subjected to different types of posttranslational modifications: acetylation at several residues in the N-domain, nitrosylation on residues of the C-domain, ubiquitination, proteolysis, and sumoylation; Homo sapiens, Mus musculus [Dyrkheeva 2016]
- acetylation (APE1 is acetylated at several residues in the N-domain); Homo sapiens, Mus musculus [Dyrkheeva 2016]
- acetylation (Lys6 and Lys7 residues); Homo sapiens [Tell 2008]
- acetylation (mammalian cells, unlike Saccharomyces cerevisiae or Escherichia coli cells, require acetylation of enzyme APE1 for the efficient repair of AP sites and base damage in the genome. APE1 acetylation is an integral part of the BER pathway for maintaining genomic integrity. AcAPE1 is acetylated at Lys6 and Lys7 residues in the N-terminal domain, and acetylation modulates the transcriptional coregulatory activity of enzyme APE1. APE1 is acetylated after binding to AP site damage in the chromatin, chromatin association is necessary for APE1 to be acetylated.Acetylation of APE1 enhances its AP endonuclease activity or catalytic efficiency. Methoxyamine treatment completely abrogates APE1 acetylation in a dose- and time-dependent manner. Acetylation induces a conformational change in APE1); Homo sapiens [Roychoudhury 2017]
- acetylation (necessary for the repression of parathyroid hormone secretion by APE1/Ref-1); Homo sapiens [Jeon 2008]
- nitrosylation (APE1 is nitrosylated on residues of the C-domain); Homo sapiens, Mus musculus [Dyrkheeva 2016]
- phosphoprotein (higher phosphorylation of APE1 in the expression host is correlated to a lower endonuclease activity. The phosphorylation of a higher activity batch of APE1 by casein kinase II decreases the endonuclease activity, and the dephosphorylation of APE1 by lambda phosphatase increases the endonuclease activity); Cricetulus griseus [Borjigin 2010]
- phosphoprotein (phosphorylation of APE1/Ref-1 by several different kinases has been shown to affect both its DNA repair and reducing properties); Homo sapiens [Jeon 2008]
- phosphoprotein (several different phosphorylation sites are scattered throughout the molecule, these potential phosphorylation sites include consensus sequences for casein kinase I and II, for protein kinase C, and for glycogen synthase kinase 3); Homo sapiens [Tell 2008]
- proteolytic modification (APE1 is subjected to proteolysis); Homo sapiens, Mus musculus [Dyrkheeva 2016]
- proteolytic modification (Proteolysis occurring at residue Lys31, this post-translational regulation of APE1 protein is responsible for enhanced cell death mediated by granzyme A and granzyme K. Truncated APE1 looses its AP-endonuclease activity and acquire a nonspecific DNAse function.); Homo sapiens [Tell 2008]
- S-nitrosation (2 of the 7 Cys residues (Cys93 and Cys310) of APE1 undergoes S-nitrosation in response to nitric oxide stimulation, leading to nucleus to cytoplasm relocalization of the protein in a CRM1-independent process, possibly as a consequence of demasking a putative nuclear export signal); Homo sapiens [Tell 2008]
- sumoylation (APE1 is subjected to sumoylation); Homo sapiens, Mus musculus [Dyrkheeva 2016]
- sumoylation (high probability, putative sumoylation site, which contains a canonical sumoylation K-X-D/E motif, addition of a small ubiquitin-like modifier (SUMO) molecule to the target protein accounts for an increase of 12 kDa of the apparent molecular mass of the target protein. The effects of posttranslational modification by SUMO to compete for target lysines enhance or inhibit interactions with other proteins (or other binding partners such as DNA) or induce conformational changes.); Homo sapiens [Tell 2008]
- sumoylation (modification with the ubiquitin-like SUMO protein); Saccharomyces cerevisiae [Agger 2008]
- sumoylation (modification with the ubiquitin-like SUMO protein, is associated with targeting of Ntg1 to nuclei containing oxidative DNA damage, lysine 364 within the sequence KREL is most likely to be sumoylated among the 36 lysines present in Ntg1); Saccharomyces cerevisiae [Agger 2008]
- ubiquitination (APE1 is subjected to ubiquination); Homo sapiens, Mus musculus [Dyrkheeva 2016]

Variants:
- APE1 lacking the first 34 amino acids at the Nterminus, unlike wild-type enzyme, is unable to form cross-links with BS-AP DNAs that testifies to the involvement of disordered N-terminal extension, which is enriched in lysine residues, in the interaction with AP sites.; Homo sapiens [Ilina 2018]
- construction of a redox-deficient truncated APE1 protein lacking the first N-terminal 61 amino acid residues (APE1-NDELTA61) the mutant cannot stimulate DNA glycosylase activities of OGG1, MBD4, and ANPG on duplex DNA substrates in contrast to the wild-type enzyme; Homo sapiens [Kladova 2018]
- deletion mutant delta369 and delta491, the C-terminal deletion does not affect the AP endonuclease activity, but the protein is defective in the removal of AP sites in vivo; Saccharomyces cerevisiae [Unk 2000]
- downregulation of endogenous APE1 levels in HEK293T cells using small interfering RNA (siRNA). Mutant phenotypes, overview; Homo sapiens [Roychoudhury 2017]
- protein with two additional amino acid residues and a truncated protein with deletion of 22 residues at the amino-terminus are equally active; Homo sapiens [Ikeda 1998]
- A138D (production by site-directed mutagenesis); Leishmania major [Castillo-Acosta 2009]
- apurinic/apyrimidinic endonuclease 1-siRNA-mediated downregulation in osteosarcoma cells inhibits expression of TGFbeta1. Apurinic/apyrimidinic endonuclease 1-siRNA inhibits the capability to enhance HUVEC migration and tube formation of tumor cells through the TGFbeta/Smad3 signaling pathway. Tumor angiogenesis and growth in xenografts are suppressed by APE1-siRNA; Homo sapiens [Jiang 2015]
- C118A (m6A demethylase activity similar to wild-type, about 25% decrease in apurinic/apyrimidinic lyase activity); Homo sapiens [Mueller 2017]
- C118A/C129A (about 50% decrease in m6A demethylase activity, about 20% decrease in apurinic/apyrimidinic lyase activity); Homo sapiens [Mueller 2017]
- C129A (about 90% decrease in m6A demethylase activity, about 30% decrease in apurinic/apyrimidinic lyase activity); Homo sapiens [Mueller 2017]
- C138A (stable Skov-3X cells with the NFB-Luc gene are cotransfected with plasmid pcDNA-mutant, mutant is redox active); Homo sapiens [Georgiadis 2008]
- C138S (repair activity is not affected); Homo sapiens [Mantha 2008]
- C138S/C99S (double mutants); Homo sapiens [Mantha 2008]
- C208A (stable Skov-3X cells with the NFB-Luc gene are cotransfected with plasmid pcDNA-mutant, mutant is redox active); Homo sapiens [Georgiadis 2008]
- C208S (repair activity is not affected); Homo sapiens [Mantha 2008]
- C296A (stable Skov-3X cells with the NFB-Luc gene are cotransfected with plasmid pcDNA-mutant, mutant is redox active); Homo sapiens [Georgiadis 2008]
- C296S (repair activity is not affected); Homo sapiens [Mantha 2008]
- C310A (stable Skov-3X cells with the NFB-Luc gene are cotransfected with plasmid pcDNA-mutant, mutant is redox active); Homo sapiens [Georgiadis 2008]
- C310S (repair activity is not affected); Homo sapiens [Mantha 2008]
- C65A (redox deficient mutant); Homo sapiens [Lam 2006]
- C65A (redox deficient-DNA repair competent (adenovirus infected)); Rattus norvegicus [Jiang 2008]
- C65A (site-directed mutagenesis of a pET28A vector encoding human Ape1 (40-318) is performed, mutant is redox inactive); Homo sapiens [Georgiadis 2008]
- C65A/C93A (mutant form of TAT-APE1 is generated by insertion of full-length of APE1 C65A/C93A into pTAT-2.1); Homo sapiens [Yuk 2008]
- C65S (mutation targeting the Ref-1 redox functions. Mutant form is detected in cytoplasmic vesicles indicating altered turnover. The endonuclease domain of Ape1 is required for successful mitotic progression); Homo sapiens [Madlener 2013]
- C65S (repair activity is not affected); Homo sapiens [Mantha 2008]
- C65S/C99S (double mutants); Homo sapiens [Mantha 2008]
- C93A (stable Skov-3X cells with the NFB-Luc gene are cotransfected with plasmid pcDNA-mutant, mutant is redox active); Homo sapiens [Georgiadis 2008]
- C93S (repair activity is not affected); Homo sapiens [Mantha 2008]
- C99A (stable Skov-3X cells with the NFB-Luc gene are cotransfected with plasmid pcDNA-mutant, mutant is redox active); Homo sapiens [Georgiadis 2008]
- C99S (the mutant loses affinity for DNA and its activity is inhibited by 10 mM Mg2+, involvement of Cys99 in APE1's substrate binding and catalysis provides an example of involvement of a residue far from the active site); Homo sapiens [Mantha 2008]
- D166N (mutant enzyme shows wild-type activity); Pyrobaculum aerophilum [Sartori 2004]
- D172N (binds to 8-oxoguanine containing single-stranded DNA more tightly than double-stranded DNA containing a 8-oxoguanine/cytosine base pair); Pyrobaculum aerophilum [Lingaraju 2009]
- D172N (inactive mutant enzyme); Pyrobaculum aerophilum [Sartori 2004]
- D172Q (binds to 8-oxoguanine containing single-stranded DNA more tightly than double-stranded DNA containing a 8-oxoguanine/cytosine base pair); Pyrobaculum aerophilum [Lingaraju 2009]
- D172Q (no detectable glycosylase activity); Pyrobaculum aerophilum [Lingaraju 2009]
- D179N (mild (10fold reduction) activity); Escherichia coli [Garcin 2008]
- D190A (mutant enzyme is completely devoid of DNA repair activity and fails to rescue the genetic instability of Saccharomyces cerevisiae strain YW778); Caenorhabditis elegans [Shatilla 2005]
- D210A (reduced single-turnover rate); Homo sapiens [Maher 2007]
- D210N (catalytically inactive); Homo sapiens [Mguyen 2000]
- D210N (loss of abasic dsDNA incision, complete loss of endoribonuclease activity against c-myc CRD); Homo sapiens [Kim 2011]
- D210N (mutant enzyme is catalytically inactive against abasic sites in double-stranded DNA and single-stranded DNA); Homo sapiens [Marenstein 2004]
- D219A (replacement of Asp219 with alanine decreases both the DNA binding and the AP endonuclease activity of the enzyme compared to wild-type); Homo sapiens [Dyrkheeva 2016]
- D229N (reduction in activity); Escherichia coli [Garcin 2008]
- D233A (no residual m6A demethylase activity, about 30% decrease in apurinic/apyrimidinic lyase activity); Homo sapiens [Mueller 2017]
- D251A (site-directed mutagenesis, the mutant shows a 3fold decline in the endonucleolytic cleavage activity); Mycobacterium tuberculosis [Khanam 2015]
- D283A (altered kinetic values); Homo sapiens [Lebedeva 2002]
- D283A/D308A (altered kinetic values compared to wild-type enzyme); Homo sapiens [Lebedeva 2002]
- D283N (loss of abasic dsDNA incision, no change in endoribonuclease activity against c-myc CRD); Homo sapiens [Kim 2011]
- D283N (retaines endoribonuclease and abasic single-stranded RNA cleavage activities, with concurrent loss of apurinic/apyrimidinic site cleavage activities on double-stranded DNA and single-stranded DNA); Homo sapiens [Kim 2011]
- D292A (decrease in activity); Bos taurus [Khurshid 2005]
- D308A (1.4fold reduction in abasic dsDNA incision, complete loss of endoribonuclease activity against c-myc CRD); Homo sapiens [Kim 2011]
- D308A (altered kinetic values compared to wild-type enzyme); Homo sapiens [Lebedeva 2002]
- D308A (replacement of Asp308 with alanine results in decrease in endonuclease activity, but the DNA binding activity is preserved compared to wild-type); Homo sapiens [Dyrkheeva 2016]
- D335N (mutant retains its capacity to bind to AP sites in DNA, but loses its endonuclease activity); Leishmania major [Vidal 2007]
- D44V (mutant retains glycosylase activity against oxidized pyrimidines, but the apparent rate constant for the lyase activity is significantly lower than the wild-type value); Escherichia coli [Watanabe 2005]
- D70A (6.7fold reduction in abasic dsDNA incision, complete loss of endoribonuclease activity against c-myc CRD); Homo sapiens [Kim 2011]
- D70A (mutant increases capacity to remove 3'-blocking ends in vitro); Homo sapiens [Castillo-Acosta 2009]
- D70R (binding affinity nearly identical with wild-type enzyme, reduced specific endonuclease activity, at Mg2+ concentrations below 1 mM the activity of the mutant sharply decreases); Homo sapiens [Mguyen 2000]
- D90A (replacement of Asp90 with alanine results in decrease in endonuclease activity, but the DNA binding activity is preserved compared to wild-type); Homo sapiens [Dyrkheeva 2016]
- DELTA1-20 (nuclear localization is significantly decreased); Homo sapiens [Jackson 2005]
- DELTA1-29 (mutant enzyme retains activity against abasic sites in single-stranded DNA); Homo sapiens [Marenstein 2004]
- DELTA1-36 (mutant enzyme retains activity against abasic sites in single-stranded DNA); Homo sapiens [Marenstein 2004]
- DELTA1-7 (mutant shows nearly normal nuclear localization); Homo sapiens [Jackson 2005]
- DELTA1-7/E12A/D13A (nuclear localization is significantly decreased); Homo sapiens [Jackson 2005]
- DELTAP211 (truncated hairpin, mutant protein is inactive); Homo sapiens [Eide 2001]

References:
[Thibodeau 1980a] Thibodeau, L.; Bricteux, S.; Verly, W.G. Purification and properties of the major apurinic/apyrimidinic endodeoxyribonuclease of rat-liver chromatin (1980), Eur. J. Biochem., 110, 379-385.
[Thibodeau 1980b] Thibodeau, L.; Verly, W.G. Cellular localization of the apurinic/apyrimidinic endodeoxyribonucleases in rat liver (1980), Eur. J. Biochem., 107, 555-563.
[Ivanov 1988] Ivanov, V.A.; Tretyak, T.M.; Afonin, Y.N. Excision of apurinic and/or apyrimidinic sites from DNA by nucleolytical enzymes from rat brain (1988), Eur. J. Biochem., 172, 155-159.
[Verly 1981] Verly, W.G.; Colson, P.; Zocchi, G.; Goffin, C.; Liuzzi, M.; Buchsenschmidt, G.; Muller, M. Localization of the phosphoester bond hydrolyzed by the major apurinic/apyrmidinic endodeoxyribonuclease from rat-liver chromatin (1981), Eur. J. Biochem., 118, 195-201.
[Brictreux-Gregoire 1983] Brictreux-Gregoire, S.; Habraken, Y.; Verly, W.G. The apurinic/apyrimidinic endodeoxyribonuclease of rat-liver chromatin (1983), Eur. J. Biochem., 129, 509-517.
[Sako 1981] Sako, Y.; Uchida, A.; Kadota, H. Apurinic/apyrimidinic endodeoxyribonuclease level during the life cycle of Bacillus subtilis (1981), Agric. Biol. Chem., 45, 337-339.
[Tomkinson 1988] Tomkinson, A.E.; Bonk, R.T.; Linn, S. Mitochondrial endonuclease activities specific for apurinic/apyrimidinic sites in DNA from mouse cells (1988), J. Biol. Chem., 263, 12532-12537.
[Sako 1984] Sako, Y.; Uchida, A.; Kadota, H. Isolation and characterization of an apurinic endodeoxyribonuclease from the anaerobic thermophile Desulfotomaculum nigrificans (1984), J. Gen. Microbiol., 130, 1525-1534.
[Sachulova 1978] Sachulova, J.; Satava, J.; Veleminsky, J. A barley endonuclease specific for apurinic DNA. Isolation and partial characterization (1978), Eur. J. Biochem., 87, 215-220.
[Nes 1980a] Nes, I.F. Purification and properties of a mouse-cell DNA-repair endonuclease which recognizes lesions in DNA induced byy ultraviolet light, depurination, gamma-rays and OsO4 treatment (1980), Eur. J. Biochem., 112, 161-168.
[Shaper 1982] Shaper, N.L.; Grafstrom, R.H.; Grossman, L. Human placental apurinic/apyrimidinic endonuclease. Its isolation and characterization (1982), J. Biol. Chem., 257, 13455-13458.
[Brent 1983] Brent, T.P. Properties of a human lymphoblast AP-endonuclease asociated with activity for DAN damaged by ultraviolet light, gamma-rays, or osmium tetroxide (1983), Biochemistry, 22, 4507-4512.
[Sako 1980] Sako, Y.; Uchida, A.; Kadota, H. Isolation Isolation and characterization of a magnesium-deoendebt apurinic sites specific endodeoxyribonuclease from BAcillus subtilis (1980), Agric. Biol. Chem., 44, 567-574.
[Nes 1980b] Nes, I.F. Purification and characterization of an endonuclease specific for sites in DNA from a permanently established mouse palsmocytoma cell line (1980), Nucleic Acids Res., 8, 1575-1589.
[Henner 1987] Henner, W.D.; Kiker, N.P.; Jorgensen, T.J.; Munck, J.N. Purification and amino-terminal amino acid sequence of an apurinic/apyrimidinic endonuclease from calf thymus (1987), Nucleic Acids Res., 15, 5529-5544.
[Helland 1986] Helland, D.E.; Doetsch, P.W.; Haseltine, W.A. Substrate specificity of a mammalian DNA repair endonuclease that recognizes oxidative base damage (1986), Mol. Cell. Biol., 6, 1983-1990.
[Kim 1993] Kim, Y.S.; Oh, S.H. Purification and some properties of apurinic/apyrimidinic DNA endonucleases in rat liver (1993), Int. J. Biochem., 25, 1925-1933.
[Grafstrom 1982b] Grafstrom, R.H.; Shaper, N.L.; Grossman, L. Human placental apurinic/apyrimidinic endonuclease. Mechanism of action (1982), J. Biol. Chem., 257, 13459-13464.
[Beloglazova 1997] Beloglazova, N.G.; Petruseva, I.O.; Bulychev, N.V.; Maksakova, G.A.; Johnson, F.; Nevinskii, G.A. Isolation and substrate specificity of apurinic/apyrimidinic endonuclease from human placenta (1997), Mol. Biol., 31, 946-951.
[Eide 2001] Eide, L.; Luna, L.; Gustad, E.C.; Henderson, P.T.; Essigmann, J.M.; Demple, B.; Seeberg, E. Human endonuclease III acts preferentially on DNA damage opposite guanine residues in DNA (2001), Biochemistry, 40, 6653-6659.
[Ikeda 1998] Ikeda, S.; Biswas, T.; Roy, R.; Izumi, T.; Boldogh, I.; Kurosky, A.; Sarker, A.H.; Seki, S.; Mitra, S. Purification and characterization of human NTH1, a homolog of Escherichia coli endonuclease III. Direct identification of Lys-212 as the active nucleophilic residue (1998), J. Biol. Chem., 273, 21585-21593.
[Lebedeva 2002] Lebedeva, N.A.; Khodyreva, S.N.; Favre, A.; Lavrik, O.I. AP endonuclease 1 has no biologically significant 3'->5'-exonuclease activity (2002), Biochem. Biophys. Res. Commun., 300, 182-187.
[Mguyen 2000] Mguyen, L.H.; Barsky, D.; Erzberger, J.P.; Wilson, D.M., 3rd Mapping the protein-DNA interface and the metal-binding site of the major human apurinic/apyrimidinic endonuclease (2000), J. Mol. Biol., 298, 447-459.
[Sarker 1998] Sarker, A.H.; Ikeda, S.; Nakano, H.; Terato, H.; Ide, H.; Imai, K.; Akiyama, K.; Tsutsui, K.; Bo, Z.; Kubo, K.; Yamamoto, K.; Yasui, A.; Yoshida, M.C.; Seki, S. Cloning and characterization of a mouse homologue (mNthl1) of Escherichia coli endonuclease III (1998), J. Mol. Biol., 282, 761-774.
[Unk 2000] Unk, I.; Haracska, L.; Johnson, R.E.; Prakash, S.; Prakash, L. Apurinic endonuclease activity of yeast Apn2 protein (2000), J. Biol. Chem., 275, 22427-22434.
[Yoshida 2003] Yoshida, A.; Ueda, T. Human AP endonuclease possesses a significant activity as major 3'-5' exonuclease in human leukemia cells (2003), Biochem. Biophys. Res. Commun., 310, 522-528.
[Khurshid 2005] Khurshid, R.; Salim, A.; Abbasi, A. Three-dimensional structure prediction of bovine AP lyase, BAP1: prediction of interaction with DNA and alterations as a result of Arg176-->Ala, Asp282-->Ala, and His308-->Asn mutations (2005), Biochem. Biophys. Res. Commun., 326, 711-717.
[Marenstein 2004] Marenstein, D.R.; Wilson, D.M., 3rd; Teebor, G.W. Human AP endonuclease (APE1) demonstrates endonucleolytic activity against AP sites in single-stranded DNA (2004), DNA Repair, 3, 527-533.
[Shatilla 2005] Shatilla, A.; Leduc, A.; Yang, X.; Ramotar, D. Identification of two apurinic/apyrimidinic endonucleases from Caenorhabditis elegans by cross-species complementation (2005), DNA Repair, 4, 655-670.
[Salas-Pacheco 2005] Salas-Pacheco, J.M.; Setlow, B.; Setlow, P.; Pedraza-Reyes, M. Role of the Nfo (YqfS) and ExoA apurinic/apyrimidinic endonucleases in protecting Bacillus subtilis spores from DNA damage (2005), J. Bacteriol., 187, 7374-7381.
[Watanabe 2005] Watanabe, T.; Blaisdell, J.O.; Wallace, S.S.; Bond, J.P. Engineering functional changes in Escherichia coli endonuclease III based on phylogenetic and structural analyses (2005), J. Biol. Chem., 280, 34378-34384.
[Wang 2004] Wang, D.; Luo, M.; Kelley, M.R. Human apurinic endonuclease 1 (APE1) expression and prognostic significance in osteosarcoma: enhanced sensitivity of osteosarcoma to DNA damaging agents using silencing RNA APE1 expression inhibition (2004), Mol. Cancer Ther., 3, 679-686.
[Beloglazova 2004] Beloglazova, N.G.; Kirpota, O.O.; Starostin, K.V.; Ishchenko, A.A.; Yamkovoy, V.I.; Zharkov, D.O.; Douglas, K.T.; Nevinsky, G.A. Thermodynamic, kinetic and structural basis for recognition and repair of abasic sites in DNA by apurinic/apyrimidinic endonuclease from human placenta (2004), Nucleic Acids Res., 32, 5134-5146.
[Jackson 2005] Jackson, E.B.; Theriot, C.A.; Chattopadhyay, R.; Mitra, S.; Izumi, T. Analysis of nuclear transport signals in the human apurinic/apyrimidinic endonuclease (APE1/Ref1) (2005), Nucleic Acids Res., 33, 3303-3312.
[Raffoul 2007] Raffoul, J.J.; Banerjee, S.; Singh-Gupta, V.; Knoll, Z.E.; Fite, A.; Zhang, H.; Abrams, J.; Sarkar, F.H.; Hillman, G.G. Down-regulation of apurinic/apyrimidinic endonuclease 1/redox factor-1 expression by soy isoflavones enhances prostate cancer radiotherapy in vitro and in vivo (2007), Cancer Res., 67, 2141-2149.
[Mitra 2007] Mitra, S.; Izumi, T.; Boldogh, I.; Bhakat, K.K.; Chattopadhyay, R.; Szczesny, B. Intracellular trafficking and regulation of mammalian AP-endonuclease 1 (APE1), an essential DNA repair protein (2007), DNA Repair, 6, 461-469.
[Maher 2007] Maher, R.L.; Bloom, L.B. Pre-steady-state kinetic characterization of the AP endonuclease activity of human AP endonuclease 1 (2007), J. Biol. Chem., 282, 30577-30585.
[Vidal 2007] Vidal, A.E.; Harkiolaki, M.; Gallego, C.; Castillo-Acosta, V.M.; Ruiz-Perez, L.M.; Wilson, K.; Gonzalez-Pacanowska, D. Crystal structure and DNA repair activities of the AP endonuclease from Leishmania major (2007), J. Mol. Biol., 373, 827-838.
[Lam 2006] Lam, W.; Park, S.Y.; Leung, C.H.; Cheng, Y.C. Apurinic/apyrimidinic endonuclease-1 protein level is associated with the cytotoxicity of L-configuration deoxycytidine analogs (troxacitabine and beta-L-2,3-dideoxy-2,3-didehydro-5-fluorocytidine) but not D-configuration deoxycytidine analogs (2006), Mol. Pharmacol., 69, 1607-1614.
[Chattopadhyay 2006] Chattopadhyay, R.; Wiederhold, L.; Szczesny, B.; Boldogh, I.; Hazra, T.K.; Izumi, T.; Mitra, S. Identification and characterization of mitochondrial abasic (AP)-endonuclease in mammalian cells (2006), Nucleic Acids Res., 34, 2067-2076.
[Jeon 2008] Jeon, B.H.; Irani, K. APE1/Ref-1: Versatility in Progress (2008), Antioxid. Redox Signal., 11, 571-573.
[Yuk 2008] Yuk, J.M.; Yang, C.S.; Shin, D.M.; Kim, K.K.; Lee, S.K.; Song, Y.J.; Lee, H.M.; Cho, C.H.; Jeon, B.H.; Jo, E.K. A Dual Regulatory Role of Apurinic/apyrimidinic Endonuclease 1/Redox Factor-1 in HMGB1-induced Inflammatory Responses (2008), Antioxid. Redox Signal., 11, 575-587.
[Tell 2008] Tell, G.; Quadrifoglio, F.; Tiribelli, C.; Kelley, M.R. The Many Functions of APE1/Ref-1: Not Only a DNA Repair Enzyme (2008), Antioxid. Redox Signal., 11, 601-619.
[Yang 2008] Yang, S.; Meyskens, F.L. Apurinic/apyrimidinic endonuclease /redox effector factor-1 (APE/Ref-1) a unique target for the prevention and treatment of human melanoma (2008), Antioxid. Redox Signal., 11, 639-650.
[Dyrkheeva 2008] Dyrkheeva, N.S.; Khodyreva, S.N.; Lavrik, O.I. Interaction of APE1 and other repair proteins with DNA duplexes imitating intermediates of DNA repair and replication (2008), Biochemistry (Moscow), 73, 261-272.
[Jiang 2008] Jiang, Y.; Guo, C.; Vasko, M.R.; Kelley, M.R. Implications of apurinic/apyrimidinic endonuclease in reactive oxygen signaling response after cisplatin treatment of dorsal root ganglion neurons (2008), Cancer Res., 68, 6425-6434.
[Guay 2008] Guay, D.; Garand, C.; Reddy, S.; Schmutte, C.; Lebel, M. The human endonuclease III enzyme is a relevant target to potentiate cisplatin cytotoxicity in Y-box-binding protein-1 overexpressing tumor cells (2008), Cancer Sci., 99, 762-769.
[Tomasi 2009] Tomasi, M.L.; Iglesias-Ara, A.; Yang, H.; Ramani, K.; Feo, F.; Pascale, M.R.; Luz Martinez-Chantar, M.; Mato, J.M.; Lu, S.C. S-adenosylmethionine regulates apurinic/apyrimidinic endonuclease 1 stability: implication in hepatocarcinogenesis (2009), Gastroenterology, 136, 1025-1036.
[Futagami 2008] Futagami, S.; Hiratsuka, T.; Shindo, T.; Horie, A.; Hamamoto, T.; Suzuki, K.; Kusunoki, M.; Miyake, K.; Gudis, K.; Crowe, S.E.; Tsukui, T.; Sakamoto, C. Expression of apurinic/apyrimidinic endonuclease-1 (APE-1) in H. pylori-associated gastritis, gastric adenoma, and gastric cancer (2008), Helicobacter, 13, 209-218.
[Ibarra 2008] Ibarra, J.R.; Orozco, A.D.; Rojas, J.A.; Lopez, K.; Setlow, P.; Yasbin, R.E.; Pedraza-Reyes, M. Role of the Nfo and ExoA apurinic/apyrimidinic endonucleases in repair of DNA damage during outgrowth of Bacillus subtilis spores (2008), J. Bacteriol., 190, 2031-2038.
[Agger 2008] Agger, S.A.; Lopez-Gallego, F.; Hoye, T.R.; Schmidt-Dannert, C. Identification of sesquiterpene synthases from Nostoc punctiforme PCC 73102 and Nostoc sp. strain PCC 7120 (2008), J. Bacteriol., 190, 6084-6096.
[Zhao 2008] Zhao, J.; Gao, F.; Zhang, Y.; Wei, K.; Liu, Y.; Deng, X. Bcl2 inhibits abasic site repair by down-regulating APE1 endonuclease activity (2008), J. Biol. Chem., 283, 9925-9932.
[Mantha 2008] Mantha, A.K.; Oezguen, N.; Bhakat, K.K.; Izumi, T.; Braun, W.; Mitra, S. Unusual role of a cysteine residue in substrate binding and activity of human AP-endonuclease 1 (2008), J. Mol. Biol., 379, 28-37.
[Kim 2009] Kim, M.H.; Kim, H.B.; Acharya, S.; Sohn, H.M.; Jun, J.Y.; Chang, I.Y.; You, H.J. Ape1/Ref-1 induces GDNF responsiveness by upregulating GFRalpha1 expression (2009), Mol. Cell. Biol., 29, 2264-2277.
[Georgiadis 2008] Georgiadis, M.M.; Luo, M.; Gaur, R.K.; Delaplane, S.; Li, X.; Kelley, M.R. Evolution of the redox function in mammalian apurinic/apyrimidinic endonuclease (2008), Mutat. Res., 643, 54-63.
[Garcin 2008] Garcin, E.D.; Hosfield, D.J.; Desai, S.A.; Haas, B.J.; Bjoeras, M.; Cunningham, R.P.; Tainer, J.A. DNA apurinic-apyrimidinic site binding and excision by endonuclease IV (2008), Nat. Struct. Mol. Biol., 15, 515-522.
[Castillo-Acosta 2009] Castillo-Acosta, V.M.; Ruiz-Perez, L.M.; Yang, W.; Gonzalez-Pacanowska, D.; Vidal, A.E. Identification of a residue critical for the excision of 3-blocking ends in apurinic/apyrimidinic endonucleases of the Xth family (2009), Nucleic Acids Res., 37, 1829-1842.
[Kim 2010] Kim, S.E.; Gorrell, A.; Rader, S.D.; Lee, C.H. Endoribonuclease activity of human apurinic/apyrimidinic endonuclease 1 revealed by a real-time fluorometric assay (2010), Anal. Biochem., 398, 69-75.
[Bhakat 2009] Bhakat, K.; Mantha, A.; Mitra, S. Transcriptional regulatory functions of mammalian AP-endonuclease (APE1/Ref-1), an essential multifunctional protein (2009), Antioxid. Redox Signal., 11, 621-637.
[Al-Attar 2010] Al-Attar, A.; Gossage, L.; Fareed, K.R.; Shehata, M.; Mohammed, M.; Zaitoun, A.M.; Soomro, I.; Lobo, D.N.; Abbotts, R.; Chan, S.; Madhusudan, S. Human apurinic/apyrimidinic endonuclease (APE1) is a prognostic factor in ovarian, gastro-oesophageal and pancreatico-biliary cancers (2010), Br. J. Cancer, 102, 704-709.
[Barraza-Salas 2010] Barraza-Salas, M.; Ibarra-Rodriguez, J.R.; Mellado, S.J.; Salas-Pacheco, J.M.; Setlow, P.; Pedraza-Reyes, M. Effects of forespore-specific overexpression of apurinic/apyrimidinic endonuclease Nfo on the DNA-damage resistance properties of Bacillus subtilis spores (2010), FEMS Microbiol. Lett., 302, 159-165.
[Lee 2009] Lee, H.M.; Yuk, J.M.; Shin, D.M.; Yang, C.S.; Kim, K.K.; Choi, D.K.; Liang, Z.L.; Kim, J.M.; Jeon, B.H.; Kim, C.D.; Lee, J.H.; Jo, E.K. Apurinic/apyrimidinic endonuclease 1 is a key modulator of keratinocyte inflammatory responses (2009), J. Immunol., 183, 6839-6848.
[Bapat 2010] Bapat, A.; Glass, L.S.; Luo, M.; Fishel, M.L.; Long, E.C.; Georgiadis, M.M.; Kelley, M.R. Novel small molecule inhibitor of Ape1 endonuclease blocks proliferation and reduces viability of glioblastoma cells (2010), J. Pharmacol. Exp. Ther., 334, 988-998.
[Curtis 2009] Curtis, C.D.; Thorngren, D.L.; Ziegler, Y.S.; Sarkeshik, A.; Yates, J.R.; Nardulli, A.M. Apurinic/apyrimidinic endonuclease 1 alters estrogen receptor activity and estrogen-responsive gene expression (2009), Mol. Endocrinol., 23, 1346-1359.
[Barnes 2009] Barnes, T.; Kim, W.C.; Mantha, A.K.; Kim, S.E.; Izumi, T.; Mitra, S.; Lee, C.H. Identification of apurinic/apyrimidinic endonuclease 1 (APE1) as the endoribonuclease that cleaves c-myc mRNA (2009), Nucleic Acids Res., 37, 3946-3958.
[Wu 2010] Wu, H.H.; Cheng, Y.W.; Chang, J.T.; Wu, T.C.; Liu, W.S.; Chen, C.Y.; Lee, H. Subcellular localization of apurinic endonuclease 1 promotes lung tumor aggressiveness via NF-kappaB activation (2010), Oncogene, 29, 4330-4340.
[Stetler 2010] Stetler, R.A.; Gao, Y.; Zukin, R.S.; Vosler, P.S.; Zhang, L.; Zhang, F.; Cao, G.; Bennett, M.V.; Chen, J. Apurinic/apyrimidinic endonuclease APE1 is required for PACAP-induced neuroprotection against global cerebral ischemia (2010), Proc. Natl. Acad. Sci. USA, 107, 3204-3209.
[Jedinak 2011] Jedinak, A.; Dudhgaonkar, S.; Kelley, M.R.; Sliva, D. Apurinic/Apyrimidinic endonuclease 1 regulates inflammatory response in macrophages (2011), Anticancer Res., 31, 379-385.
[Borjigin 2010] Borjigin, M.; Martinez, B.; Purohit, S.; de la Rosa, G.; Arenaz, P.; Stec, B. Chinese hamster apurinic/apyrimidinic endonuclease (chAPE1) expressed in sf9 cells reveals that its endonuclease activity is regulated by phosphorylation (2010), FEBS J., 277, 4732-4740.
[Moeller 2011] Moeller, R.; Setlow, P.; Pedraza-Reyes, M.; Okayasu, R.; Reitz, G.; Nicholson, W. Role of the Nfo and ExoA apurinic/apyrimidinic endonucleases in radiation resistance and radiation-induced mutagenesis of Bacillus subtilis spores (2011), J. Bacteriol., 193, 2875-2879.
[Kim 2011] Kim, W.C.; Berquist, B.R.; Chohan, M.; Uy, C.; Wilson, D.M.; Lee, C.H. Characterization of the endoribonuclease active site of human apurinic/apyrimidinic endonuclease 1 (2011), J. Mol. Biol., 411, 960-971.
[Lingaraju 2009] Lingaraju, G.M.; Prota, A.E.; Winkler, F.K. Mutational studies of Pa-AGOG DNA glycosylase from the hyperthermophilic crenarchaeon Pyrobaculum aerophilum (2009), DNA Repair, 8, 857-864.
[Sartori 2004] Sartori, A.A.; Lingaraju, G.M.; Hunziker, P.; Winkler, F.K.; Jiricny, J. Pa-AGOG, the founding member of a new family of archaeal 8-oxoguanine DNA-glycosylases (2004), Nucleic Acids Res., 32, 6531-6539.
[Sepulveda 2014] Sepulveda, S.; Valenzuela, L.; Ponce, I.; Sierra, S.; Bahamondes, P.; Ramirez, S.; Rojas, V.; Kemmerling, U.; Galanti, N.; Cabrera, G. Expression, functionality, and localization of apurinic/apyrimidinic endonucleases in replicative and non-replicative forms of Trypanosoma cruzi (2014), J. Cell. Biochem., 115, 397-409.
[Madlener 2013] Madlener, S.; Stroebel, T.; Vose, S.; Saydam, O.; Price, B.D.; Demple, B.; Saydam, N. Essential role for mammalian apurinic/apyrimidinic (AP) endonuclease Ape1/Ref-1 in telomere maintenance (2013), Proc. Natl. Acad. Sci. USA, 110, 17844-17849.
[Dyrkheeva 2016] Dyrkheeva, N.S.; Lebedeva, N.A.; Lavrik, O.I. AP endonuclease 1 as a key enzyme in repair of apurinic/apyrimidinic sites (2016), Biochemistry (Moscow), 81, 951-967 .
[Ilina 2018] Ilina, E.S.; Khodyreva, S.N.; Lavrik, O.I. Unusual interaction of human apurinic/apyrimidinic endonuclease 1 (APE1) with abasic sites via the Schiff-base-dependent mechanism (2018), Biochimie, 150, 88-99 .
[Jiang 2015] Jiang, X.; Shan, J.; Dai, N.; Zhong, Z.; Qing, Y.; Yang, Y.; Zhang, S.; Li, C.; Sui, J.; Ren, T.; Li, M.; Wang, D. Apurinic/apyrimidinic endonuclease 1 regulates angiogenesis in a transforming growth factor beta-dependent manner in human osteosarcoma (2015), Cancer Sci., 106, 1394-1401 .
[Kotera 2015] Kotera, N.; Poyer, F.; Granzhan, A.; Teulade-Fichou, M.P. Efficient inhibition of human AP endonuclease 1 (APE1) via substrate masking by abasic site-binding macrocyclic ligands (2015), Chem. Commun. (Camb.), 51, 15948-15951 .
[Kladova 2018] Kladova, O.A.; Bazlekowa-Karaban, M.; Baconnais, S.; Pietrement, O.; Ishchenko, A.A.; Matkarimov, B.T.; Iakovlev, D.A.; Vasenko, A.; Fedorova, O.S.; Le Cam, E.; Tudek, B.; Kuznetsov, N.A.; Saparbaev, M. The role of the N-terminal domain of human apurinic/apyrimidinic endonuclease 1, APE1, in DNA glycosylase stimulation (2018), DNA Repair, 64, 10-25 .
[Roychoudhury 2017] Roychoudhury, S.; Nath, S.; Song, H.; Hegde, M.L.; Bellot, L.J.; Mantha, A.K.; Sengupta, S.; Ray, S.; Natarajan, A.; Bhakat, K.K. Human apurinic/apyrimidinic endonuclease (APE1) is acetylated at DNA damage sites in chromatin, and acetylation modulates its DNA repair activity (2017), Mol. Cell. Biol., 37, e00401-16 .
[Khanam 2015] Khanam, T.; Shukla, A.; Rai, N.; Ramachandran, R. Critical determinants for substrate recognition and catalysis in the M. tuberculosis class II AP-endonuclease/3'-5' exonuclease III (2015), Biochim. Biophys. Acta, 1854, 505-516 .
[Mueller 2017] Mueller, T.A.; Tobar, M.A.; Perian, M.N.; Hausinger, R.P. Biochemical characterization of AP lyase and m(6)A demethylase activities of human AlkB homologue 1 (ALKBH1) (2017), Biochemistry, 56, 1899-1910 .